Organism: Homo sapiens

Regulation collected from pathway and interaction resources:
- NEUROD1 (Neurogenic differentiation factor 1) induces transcription of [this gene product] [ExTRI, Pavlidis2021; PMID 21343251]

Intercellular roles and location: intracellular

Target: INSM2
Identifier: Q96T92
Protein name: Insulinoma-associated protein 2